LTA+LTB
Organism: Homo sapiens

Receptors in cell-cell communication lists:
1. LTBR (Tumor necrosis factor receptor superfamily member 3): listed by CellChatDB (via LIANA), CellChatDB v2, ICELLNET (via LIANA), LIANA consensus; LT signalling; secreted signaling; PMID 24248355